Cdx2 (MGI:MGI:88361)
GO-CAM causal activity model. Organism: Mus musculus.

Annotated activities:
- Cdx2 has DNA-binding transcription factor activity [direct assay: PMID 16325584]
- Cdx2 acts causally upstream of or within labyrinthine layer development (results in development of extraembryonic component) [genetic interaction: PMID 19853565]
- Cdx2 acts causally upstream of or within negative regulation of transcription by RNA polymerase II (input Utf1) [direct assay: PMID 16325584]
- Cdx2 acts causally upstream of or within positive regulation of cell differentiation [direct assay: PMID 16325584]
- Cdx2 acts causally upstream of or within pattern specification process [mutant phenotype: PMID 11959827]
- Cdx2 acts causally upstream of or within somatic stem cell population maintenance (occurs in trophectoderm; acts on population of multi fate stem cell) [mutant phenotype: PMID 20404091]
- Cdx2 acts causally upstream of or within endosome to lysosome transport [mutant phenotype: PMID 20551175]
- Cdx2 acts causally upstream of or within somatic stem cell population maintenance (acts on population of somatic stem cell) [mutant phenotype: PMID 16325584]
- Cdx2 acts causally upstream of or within blood vessel development (occurs in extraembryonic vascular system) [genetic interaction: PMID 16396910]
- Cdx2 acts causally upstream of or within blastocyst development (results in development of trophectoderm) [mutant phenotype: PMID 15788452]
- Cdx2 acts causally upstream of or within placenta development (results in development of chorion) [genetic interaction: PMID 16396910]
- Cdx2 acts causally upstream of or within trophectodermal cell differentiation (occurs in trophectoderm; results in acquisition of features of multi fate stem cell) [mutant phenotype: PMID 20404091]
- Cdx2 acts causally upstream of or within trophectodermal cell differentiation (occurs in trophectoderm; results in acquisition of features of trophoblast cell) [mutant phenotype: PMID 20404091]
- Cdx2 acts causally upstream of or within trophectodermal cell differentiation [mutant phenotype: PMID 25397698]
- Cdx2 acts causally upstream of or within positive regulation of cell differentiation (occurs in crypt of lieberkuhn) [mutant phenotype: PMID 22190642]
- Cdx2 acts causally upstream of or within establishment or maintenance of epithelial cell apical/basal polarity (occurs in intestine; occurs in enterocyte) [mutant phenotype: PMID 20551175]
- Cdx2 acts causally upstream of or within placenta development (results in development of allantois) [genetic interaction: PMID 16396910]
- Cdx2 acts causally upstream of or within trophectodermal cell differentiation (results in acquisition of features of trophectodermal cell) [direct assay: PMID 16325584]
- Cdx2 acts causally upstream of or within negative regulation of transcription by RNA polymerase II (input Fgf4) [direct assay: PMID 16325584]
- Cdx2 acts causally upstream of or within cell differentiation (occurs in trophectoderm; results in acquisition of features of trophectodermal cell) [mutant phenotype: PMID 15788452]
- Cdx2 acts causally upstream of or within somatic stem cell population maintenance (acts on population of trophoblast cell) [mutant phenotype: PMID 16325584]
- Cdx2 acts causally upstream of or within anterior/posterior pattern specification (occurs in embryo) [genetic interaction: PMID 19853565]
- Cdx2 acts causally upstream of or within somatic stem cell population maintenance (occurs in trophectoderm; acts on population of trophoblast cell) [mutant phenotype: PMID 20404091]
- Cdx2 acts causally upstream of or within regulation of transcription by RNA polymerase II [direct assay: PMID 19796622]
- Cdx2 has protein binding; input Pou5f1 [physical interaction: PMID 16325584]
- Cdx2 has sequence-specific DNA binding; input Hoxa7 [direct assay: PMID 19796622]
Other statements:
- Cdx2 (located in condensed nuclear chromosome) [direct assay: PMID 15509711]
- Cdx2 (located in nucleus (part of compacted morula)) [direct assay: PMID 18423437]
- Cdx2 (located in nucleus (part of embryo)) [direct assay: PMID 18423437]
- Cdx2 (located in nucleus (part of trophectodermal cell; part of trophectoderm)) [direct assay: PMID 17138661]
- Cdx2 (located in nucleus (part of trophoblast cell)) [direct assay: PMID 21530438]
- Cdx2 (located in nucleus) [direct assay: PMID 20676102]
- Cdx2 (part of protein-containing complex) [direct assay: PMID 19796622]
- Cdx2 (part of transcription repressor complex) [direct assay: PMID 16325584]